cytidylyl molybdenum cofactor (trioxo) (cpd48383) in ModelSEED biochemistry

formula C19H22MoN8O16P2S2, charge -3, mass 840.434; SMILES Nc1ccn([C@@H]2O[C@H](COP(=O)([O-])OP(=O)([O-])OC[C@H]3O[C@H]4Nc5nc(N)[nH]c(=O)c5N[C@H]4C4=C3[S][Mo](=[O])(=[O])([O-])[S]4)[C@@H](O)[C@H]2O)c(=O)n1; InChIKey YWLQSFIJMLGOIH-MQPNXHJTSA-J

Synonyms: Mo(V)-molybdopterin cytosine dinucleotide; MoO2(OH)Dtpp-mCDP; MoO3-molybdopterin cytosine dinucleotide

MetaCyc CPD-23445

Formed in:
- CTP + H+ + MoCo (trioxyo) <=> PPi + cytidylyl molybdenum cofactor (trioxo) (rxn60170)
Consumed in:
- cytidylyl molybdenum cofactor (trioxo) + a cytidylyl molybdenum cofactor chaperone <=> (nothing) (rxn57801)
- ATP + S + ETR-Quinols + cytidylyl molybdenum cofactor (trioxo) <=> ADP + Phosphate + H+ + ETR-Quinones + cytidylyl molybdenum cofactor (sulfo-dioxo) (rxn59558)